MNXR153366: 3-methylbutanoyl-CoA:enzyme N6-(dihydrolipoyl)lysine S-(3-methylbutanoyl)transferase

Reaction: (R)-dihydrolipoamide + 3-methylbutanoyl-CoA = CoA + [Dihydrolipoyllysine-residue (2-methylpropanoyl)transferase] S-(3-methylbutanoyl)dihydrolipoyllysine
Not balanced or not checked.
Compounds:
- (R)-dihydrolipoamide (MNXM1277; chebi:43711), C8H17NOS2, charge 0, SMILES NC(=O)CCCC[C@@H](S)CCS
- 3-methylbutanoyl-CoA (MNXM1363975; chebi:57345), C26H40N7O17P3S, charge -4, SMILES CC(C)CC(=O)SCCNC(=O)CCNC(=O)[C@H](O)C(C)(C)COP(=O)([O-])OP(=O)([O-])OC[C@H]1O[C@@H](N2C=NC3=C2N=CN=C3N)[C@H](O)[C@@H]1OP(=O)([O-])[O-]
- CoA (MNXM727276; chebi:57287), C21H32N7O16P3S, charge -4, SMILES CC(C)(COP(=O)([O-])OP(=O)([O-])OC[C@H]1O[C@@H](N2C=NC3=C2N=CN=C3N)[C@H](O)[C@@H]1OP(=O)([O-])[O-])[C@@H](O)C(=O)NCCC(=O)NCCS
- [Dihydrolipoyllysine-residue (2-methylpropanoyl)transferase] S-(3-methylbutanoyl)dihydrolipoyllysine (MNXM730790; chebi:80221), C13H24NO2S2*, charge 0, SMILES [*]NC(=O)CCCCC(S)CCSC(=O)CC(C)C
EC numbers: 2.3.1.168 (dihydrolipoyllysine-residue (2-methylpropanoyl)transferase)

The same reaction in each source database:
- ModelSEED rxn06586 (3-methylbutanoyl-CoA:enzyme N6-(dihydrolipoyl)lysine S-(3-methylbutanoyl)transferase; R04097): Dihydrolipoamide + Isovaleryl-CoA = CoA + H+ + S-(3-Methylbutanoyl)-dihydrolipoamide-E
